Abitram (MGI:MGI:2677850)
GO-CAM causal activity model. Organism: Mus musculus.

Other statements:
- Abitram (located in dendrite (part of hippocampal pyramidal neuron; part of hippocampus stratum radiatum)) [PMID 24349419]
- Abitram (located in nuclear speck (part of camera-type eye photoreceptor cell)) [PMID 26013685]
- Abitram (located in nuclear speck (part of hippocampus stratum radiatum; part of hippocampal pyramidal neuron)) [PMID 24349419]
- Abitram (located in nucleus (part of glial cell; part of hippocampus stratum radiatum)) [PMID 24349419]
- Abitram (located in nucleus (part of retina)) [PMID 26013685]